# pyrazolopyrimidine 4n
Type: synthetic organic

Targets:
1. TRPC3 [TRPC3] (activator, activation; pEC50 7.7; human; PMID 28395140)
2. TRPC6 [TRPC6] (activator, activation; pEC50 5.9; human; PMID 28395140)
3. TRPC7 [TRPC7] (activator, activation; pIC50 6.1; human; PMID 28395140)